# Nifurtimox Drug Metabolism (SMP0130718, PW132386)

Organism: Homo sapiens
Category: Metabolite Pathway / Metabolic

## Proteins
Solute carrier organic anion transporter family member 1B1 (SLCO1B1, Q9Y6L6)

## Compounds and other labels in the diagram
Liver

## Description
Nifurtimox is a drug that is not metabolized by the human body as determined by current research and biotransformer analysis. Nifurtimox passes through the liver and is then excreted from the body mainly through the kidney.

## References
PMID 29126136, PMID 10358072, PMID 10601278, PMID 10644574